Platelet-Activating Factor Acetylhydrolase Expression in BRCA1 Mutant Ovarian Cancer as a Protective Factor and Potential Negative Regulator of the Wnt Signaling Pathway
Platelet-Activating Factor Acetylhydrolase Expression in BRCA1 Mutant Ovarian Cancer as a Protective Factor and Potential Negative Regulator of the Wnt Signaling Pathway. Yue Liao, et al. Biomedicines. 2021 Jul;9(7):706. PMC8301368, F7

Activation states of canonical Wnt signaling pathway and possible regulation by PAF/PTAFR or PAF-AH. Inactivation of GSK3β by phosphorylation at S9 either in the presence of Wnt ligands or following signal transduction through PAF/PTAFR/AKT (left) led to accumulation of non-phosphorylated β-catenin and translocation in the nucleus [,]. There, β-catenin displaces Groucho/TLE repressors from transcription factors Tcf/Lef and activates transcription of Wnt-responsive genes []. In the absence of Wnt ligands or PAF signaling, e.g., through enhanced PAF degradation by PAF-AH (right), β-catenin is marked by active GSK3β for ubiquitination and proteasomal degradation [,].

Text mining of the figure suggests these Homo sapiens genes: GSK3B, PTAFR, CTNNB1, BRCA1
